Fcer2a (MGI:MGI:95497)
GO-CAM causal activity model. Organism: Mus musculus.

Annotated activities:
- Fcer2a acts causally upstream of or within positive regulation of humoral immune response mediated by circulating immunoglobulin [PMID 8041705]
Other statements:
- Fcer2a (located in external side of plasma membrane (part of B cell)) [PMID 8041705]
- Fcer2a (located in external side of plasma membrane (part of B cell; part of spleen)) [PMID 15909309]
- Fcer2a (located in external side of plasma membrane (part of follicular B cell)) [PMID 11435465]
- Fcer2a (located in external side of plasma membrane) [PMID 12882831]